# CDH1 mutation
KEGG variant 999v4, Homo sapiens
Type: Loss of function
Gene: CDH1  cadherin 1

[Variations]
  mutations; OmimVar: 192090

[Networks]
  Integrin signaling (nt06548)

[Diseases]
  Blepharocheilodontic syndrome (H02474)

[References]
  Figueiredo J et al. Clinical spectrum and pleiotropic nature of CDH1 germline mutations. J Med Genet 56:199-208 (2019) PMID:30661051
